NSMCE4A: innate immunity interactions
Curated in InnateDB. Organism: Homo sapiens.

- Phosphorylation of NSMCE4A by SRPK1 (phosphorylation reaction; SRPK1 as enzyme, NSMCE4A as enzyme target). protein kinase assay, PMID 23602568
- ZNF597 interacts with NSMCE4A (physical association). anti tag coimmunoprecipitation, epithelial cell, embryonic kidney cell line, PMID 26186194